4-amino-4-deoxy-beta-L-arabinose-lipid A biosynthesis in Shigella dysenteriae serotype 1 (strain Sd197)

Class: Lipopolysaccharide metabolism

Member: Undecaprenyl phosphate-alpha-4-amino-4-deoxy-L-arabinose arabinosyl transferase, gene arnT (SDY_2453), UniProt Q32DT1, EC 2.4.2.43
  4-amino-4-deoxy-alpha-L-arabinopyranosyl di-trans,octa-cis-undecaprenyl phosphate + lipid IVA = lipid IIA + di-trans,octa-cis-undecaprenyl phosphate.
  Location: Cell inner membrane; Multi-pass membrane protein
  Function: Catalyzes the transfer of the L-Ara4N moiety of the glycolipid undecaprenyl phosphate-alpha-L-Ara4N to lipid A. The modified arabinose is attached to lipid A and is required for resistance to polymyxin and cationic antimicrobial peptides.
  Evidence for the pathway: by sequence model
